EC 2.1.1.42: flavone 3'-O-methyltransferase (BRENDA)
Reaction: S-adenosyl-L-methionine + 3'-hydroxyflavone = S-adenosyl-L-homocysteine + 3'-methoxyflavone
Class: Transferases > Transferring one-carbon groups > Methyltransferases
Synonyms: 3'-O-methyltransferase, caffeic acid/5-hydroxyferulic acid O-methyltransferase, HvOMT1, luteolin 3'-O-methyltransferase, luteolin methyltransferase, o-dihydric phenol meta-O-methyltransferase, o-dihydric phenol methyltransferase, o-diphenol m-O-methyltransferase, O-methyltransferase, OMT-15, OMT-17, OMT1, S-adenosylmethionine:flavone/flavonol 3'-O-methyltransferase, SOMT-9, ZmOMT1
KEGG pathways: Biosynthesis of secondary metabolites; Flavone and flavonol biosynthesis; Phenylpropanoid biosynthesis
MetaCyc pathways: chrysoeriol biosynthesis; eupatolitin 3-O-glucoside biosynthesis; free phenylpropanoid acid biosynthesis; methylquercetin biosynthesis; phenylpropanoids methylation (ice plant); polymethylated myricetin biosynthesis (tomato); polymethylated quercetin biosynthesis; quercetin sulfate biosynthesis; syringetin biosynthesis; tricin biosynthesis

Ebel, J.; Hahlbrock, K.; Grisebach, H. Purification and properties of an o-dihydricphenol meta-O-methyltransferase from cell suspension cultures of parsley and its relation to flavonoid biosynthesis (1972), Biochim. Biophys. Acta, 269, 313-326.
Organisms: Petroselinum crispum
Protein: parsley
Natural substrates and products: S-adenosyl-L-methionine + 5,7,3',4'-tetrahydroxyflavone -> S-adenosyl-L-homocysteine + 5,7,4'-trihydroxy-3'-methoxyflavone (luteolin, enzyme directly related to flavone glycoside biosynthesis, biosynthesis of 3'-methoxyflavonoids; product: chrysoeriol)
Substrates and products: isomeric substances isoferulic acid and diosmetin, chrysoeriol, apigenin p-cumaric acid and ferulic acid are not substrates; only ortho-dihydric phenols can function as substrates and only the meta-hydroxyl group is methylated, no reaction takes place if one of the two phenolic hydroxyls is methylated or if only one hydroxyl group is present; S-adenosyl-L-methionine + 2-(3,4-dihydroxyphenyl)-5,7-dihydroxy-2,3-dihydro-4H-chromen-4-one -> ?; S-adenosyl-L-methionine + 5,7,3',4'-tetrahydroxyflavanone -> S-adenosyl-L-homocysteine + 5,7,4'-trihydroxy-3'-methoxyflavanone (eriodictyol); S-adenosyl-L-methionine + 5,7,3',4'-tetrahydroxyflavone -> S-adenosyl-L-homocysteine + 5,7,4'-trihydroxy-3'-methoxyflavone (luteolin; product: chrysoeriol); S-adenosyl-L-methionine + 5,7,3'-trihydroxyflavone -> ?; S-adenosyl-L-methionine + 5,7,3'-trihydroxyflavone 7-O-glucoside -> S-adenosyl-L-homocysteine + 5,7,4'-trihydroxy-3'-methoxyflavone 7-O-glucoside (luteolin 7-O-glucoside; product: chrysoeriol-7-O-glucoside); S-adenosyl-L-methionine + quercetin -> S-adenosyl-L-homocysteine + 3'-O-methylquercetin
Metals and ions: Mg2+ (required for activity)
Activators (+): extractable activity drastically increases by illuminating cells with white light
Inhibitors (-): EDTA; Mn2+
KM: 0.031 mM for 5,7,3'-trihydroxyflavone 7-O-glucoside; 0.035 mM for quercetin; 0.046 mM for 5,7,3'-trihydroxyflavone; 0.15 mM for S-adenosyl-L-methionine (with luteolin as substrate); 1.2 mM for 2-(3,4-dihydroxyphenyl)-5,7-dihydroxy-2,3-dihydro-4H-chromen-4-one
Specific activity: 0.000027 µmol/min/mg
Molecular weight: 48000 Da (gel filtration)
pH optimum: 9.6-9.8 (glycine-NaOH buffer with caffeic acid and luteolin as substrates); 9.7
pH stability: 9.8 (at higher pH values activity rapidly declines)
Storage: -20°C, 1-3 mg protein/ml in 0.02 M Tris-HCl buffer loses about 30% of its activity after 1 month; 4°C, acetone powder of fresh cells as source of the enzyme can be kept without significant loss of enzyme activity
Purification: partial

Ebel, J.; Hahlbrock, K. Enzymes of flavone and flavonol-glycoside biosynthesis. Coordinated and selective induction in cell-suspension cultures of Petroselinum hortense (1977), Eur. J. Biochem., 75, 201-209.
Organisms: Petroselinum crispum
Organism: Hoffm.

Poulton, J.E.; Hahlbrock, K.; Grisebach, H. O-Methylation of flavonoid substrates by a partially purified enzyme from soybean cell suspension cultures (1977), Arch. Biochem. Biophys., 180, 543-549.
Organisms: Glycine max, Petroselinum crispum
Protein: soybean, L. var. Mandarin [Glycine max]; parsley [Petroselinum crispum]
Substrates and products: methylation proceedes only in the meta-position, enzyme is unable to catalyze the methylation of p-coumaric acid, m-coumaric acid, ferulic acid, isoferulic acid, sinapic acid, apigenin and naringenin [Glycine max]; isoflavones biochanin A and daidzein do not serve as substrates [Glycine max]; S-adenosyl-L-homocysteine + 6,7-dihydroxy-3'-methoxyisoflavone -> ? [Glycine max]; S-adenosyl-L-methionine + 3,3',4',5,7-pentahydroxy flavone -> S-adenosyl-L-homocysteine + isorhamnetin (quercetin) [Glycine max]; S-adenosyl-L-methionine + 4,5-dihydroxy-3-methoxycinnamate -> S-adenosyl-L-homocysteine + 4-hydroxy-3,5-dimethoxycinnamate (5-hydroxy ferulic acid) [Glycine max]; S-adenosyl-L-methionine + 5,7,3',4'-tetrahydroxyflavanone -> S-adenosyl-L-homocysteine + 5,7,4'-trihydroxy-3'-methoxyflavanone (eriodictyol) [Glycine max, Petroselinum crispum]; S-adenosyl-L-methionine + 5,7,3',4'-tetrahydroxyflavone -> S-adenosyl-L-homocysteine + 5,7,4'-trihydroxy-3'-methoxyflavone (luteolin) [Glycine max, Petroselinum crispum]; S-adenosyl-L-methionine + 5,7,3'-trihydroxyflavone 7-O-glucoside -> S-adenosyl-L-homocysteine + 5,7,4'-trihydroxy-3'-methoxyflavone 7-O-glucoside (product: chrysoeriol-7-O-glucoside) [Glycine max, Petroselinum crispum]; S-adenosyl-L-methionine + dihydro-3,3',4',5,7-pentahydroxy flavone -> S-adenosyl-L-homocysteine + dihydroisorhamnetin (dihydroquercetin) [Glycine max]; S-adenosyl-L-methionine + quercetin 3-O-glucoside -> S-adenosyl-L-homocysteine + ? (poor substrate) [Glycine max]; S-adenosyl-L-methionine + rutin -> S-adenosyl-L-homocysteine + ? (poor substrate) [Glycine max]
Metals and ions: Mg2+ (required for activity) [Glycine max, Petroselinum crispum]
Inhibitors (-): EDTA [Glycine max, Petroselinum crispum]; S-adenosyl-L-homocysteine (inhibits the methylation of luteolin by S-adenosylmethionine) [Glycine max]
KM: 0.011 mM for S-adenosyl-L-methionine (with luteolin as substrate) [Glycine max]; 0.016 mM for 5,7,3',4'-tetrahydroxyflavone [Glycine max]; 0.028 mM for 5,7,3'-trihydroxyflavone 7-O-glucoside [Glycine max]; 0.035 mM for 6,7-dihydroxy-3'-methoxyisoflavone [Glycine max]; 0.075 mM for 5,7,3',4'-tetrahydroxyflavanone [Glycine max]; 0.227 mM for 5-hydroxy-3-methoxy-4-hydroxycinnamic acid [Glycine max]; 0.435 mM for dihydroquercetin [Glycine max]
Specific activity: 0.0029 µmol/min/mg [Glycine max]
Source tissue: cell suspension culture [Glycine max]
pH optimum: 8.6-8.9 (methylation of quercetin) [Glycine max]
pH range: 6-10 [Glycine max]
Storage: -20°C, stored in 10% glycerol for 2 months, no singnificant loss in enzyme activity [Glycine max]; 4°C, highly unstable, stored with Triton X-100, bovine serum albumin, ethylene glycol, dimethyl sulfoxide, 2-mercaptoethanol, dithiothreitol or ethylene glycol monoethylether, loses over 90% of its activity within 94 h [Glycine max]

Legrand, M.; Fritig, B.; Hirth, L. O-Diphenol O-methyltransferases of healthy and tobacco-mosaic-virus-infected hypersensitive tobacco (1978), Planta, 144, 101-108.
Organisms: Nicotiana tabacum
Protein: tobacco, Samsun N N.
Substrates and products: rutin is no substrate; S-adenosyl-L-methionine + 3,3',4',5,7-pentahydroxy flavone -> S-adenosyl-L-homocysteine + isorhamnetin (quercetin); S-adenosyl-L-methionine + 4,5-dihydroxy-3-methoxycinnamate -> S-adenosyl-L-homocysteine + 4-hydroxy-3,5-dimethoxycinnamate (5-hydroxy ferulic acid); S-adenosyl-L-methionine + dihydro-3,3',4',5,7-pentahydroxy flavone -> S-adenosyl-L-homocysteine + dihydroisorhamnetin (dihydroquercetin)
Source tissue: leaf

Muzac, I.; Wang, J.; Anzellotti, D.; Zhang, H.; Ibrahim, R.K. Functional expression of an Arabidopsis cDNA clone encoding a flavonol 3'-O-methyltransferase and characterization of the gene product (2000), Arch. Biochem. Biophys., 375, 385-388.
Organisms: Arabidopsis thaliana
Protein: OMT1 (Q9FK25)
Natural substrates and products: S-adenosyl-L-methionine + 3,3',4',5,7-pentahydroxyflavone -> S-adenosyl-L-homocysteine + 3,4',5,7-tetrahydroxy-3'-methoxyflavone (i.e. quercetin. Preferred substrate; product: i.e. isorhamnetin)
Substrates and products: only flavonols with vicinal B-ring hydroxyl groups, such as quercetin and myricetin are good methyl acceptor; S-adenosyl-L-methionine + 3,3',4',5,5',7-hexahydroxyflavone -> S-adenosyl-L-homocysteine + 3,4',5,5',7-pentahydroxy-3'-methoxyflavone (i.e. mycricetin. 70% of the activity with quercetin); S-adenosyl-L-methionine + 5,7,3',4'-tetrahydroxyflavone -> S-adenosyl-L-homocysteine + 5,7,4'-trihydroxy-3'-methoxyflavone (i.e. luteolin. 15% of the activity with quercetin)
Metals and ions: does not require Mg2+
Inhibitors (-): 4-chloromercuribenzoate (5 mM, complete inhibition); NiSO4 (5 mM, complete inhibition)
KM: 0.00176 mM for 3,3',4',5,7-pentahydroxyflavone (i.e. quercetin, 30°C, pH not specified in the publication); 0.00338 mM for 3,3',4',5,5',7-hexahydroxyflavone (i.e. mycricetin, 30°C, pH not specified in the publication)
kcat/KM: 3 mM-1 s-1 for 3,3',4',5,5',7-hexahydroxyflavone (i.e. mycricetin, 30°C, pH not specified in the publication); 16 mM-1 s-1 for 3,3',4',5,7-pentahydroxyflavone (i.e. quercetin, 30°C, pH not specified in the publication)
Subunits: 1 * 45000, recombinant fusion protein containing a 3 kDa His tail, SDS-PAGE
Molecular weight: 45000 Da (recombinant fusion protein containing a 3 kDa His tail, gel filtration)
pH optimum: 7.5
Cloning: overexpressed in Escherichia coli BL21
Names used: caffeic acid/5-hydroxyferulic acid O-methyltransferase

Kim, B.G.; Lee, H.J.; Park, Y.; Lim, Y.; Ahn, J.H. Characterization of an O-methyltransferase from soybean (2006), Plant Physiol. Biochem., 44, 236-241.
Organisms: Glycine max
Natural substrates and products: quercetin + S-adenosyl-L-methionine -> 3'-O-methylquercetin + S-adenosyl-L-homocysteine (SOMT-9 is involved in the biosynthesis of isorhamnetin)
Substrates and products: luteolin + S-adenosyl-L-methionine -> 3'-O-methyl luteolin + S-adenosyl-L-homocysteine (high 3'-O-methyltransferase activity; product: i.e. chrysoeriol); SOMT-9 transfers a methyl group to the 3'-OH group of substrates having ortho-hydroxyl groups and uses a flavonoids as a substrates, no activity with 3,3'-dihydroxyflavone, 5,3'-dihydroxyflavone, 6,3'-dihydroxyflavone, 3'-hydroxyflavone, and 3'-hydroxyflavanone; quercetin + S-adenosyl-L-methionine -> 3'-O-methylquercetin + S-adenosyl-L-homocysteine (a flavone, 3'-O-methyltransferase activity, best substrate; product: i.e. isorhamnetin); taxifolin + S-adenosyl-L-methionine -> 3'-O-methyl taxifolin + S-adenosyl-L-homocysteine (3'-O-methyltransferase activity)
Cofactors: S-adenosyl-L-methionine
Source tissue: leaf; root; stem
Subunits: x * 64000, recombinant GST-tagged SOMT-9, SDS-PAGE
Molecular weight: 64000 Da (x * 64000, recombinant GST-tagged SOMT-9, SDS-PAGE)
pH optimum: 7.8 (assay at)
Temperature optimum: 37 °C (assay at)
Cloning: SOMT-9, DNA and amino acid sequence determination, expression of GST-tagged SOMT-9 in Escherichia coli
Purification: recombinant GST-tagged SOMT-9 from Escherichia coli to homogeneity
Names used: 3'-O-methyltransferase; SOMT-9

Lee, Y.; Kim, B.; Chong, Y.; Lim, Y.; Ahn, J. Cation dependent O-methyltransferases from rice (2008), Planta, 227, 641-647.
Organisms: Oryza sativa
Substrates and products: luteolin + S-adenosyl-L-methionine -> 3'-O-methylluteolin + S-adenosyl-L-homocysteine (OMT-15 shows 92% activity and OMT-17 shows 84% activity compared to myricetin); OMT-15 and -17 cannot utilize naringenin, apigenin, or kaempferol as substrates, taxifolin and eriodictyol do not serve as methyl acceptors; S-adenosyl-L-methionine + 5-hydroxyferulic acid -> ? (OMT-15 shows 25% activity and OMT-17 shows 18% activity compared to myricetin); S-adenosyl-L-methionine + 7,8-dihydroxyflavone -> ? (OMT-15 shows 102% activity and OMT-17 shows 143% activity compared to myricetin)
Metals and ions: Co2+ (Co2+ results in recovery of 82% of OMT-15 and 41% of OMT-17 activity compared to the addition of Mg2+); Mg2+ (dependent on); Mn2+ (the addition of Mn2+ restores 74% of OMT-15 activity and 69% of OMT-17 compared to the addition of Mg2+); Zn2+ (Zn2+ results in recovery of less than 10% of OMT-15 and OMT-17 activity compared to the addition of Mg2+)
KM: 0.09 mM for luteolin (OMT-15, in 10 mM Tris-HCl buffer (pH 7.5), at 37°C); 0.104 mM for luteolin (OMT-17, in 10 mM Tris-HCl buffer (pH 7.5), at 37°C)
kcat/KM: 0.000534 mM-1 s-1 for luteolin (OMT-17, in 10 mM Tris-HCl buffer (pH 7.5), at 37°C); 0.00276 mM-1 s-1 for luteolin (OMT-15, in 10 mM Tris-HCl buffer (pH 7.5), at 37°C)
Source tissue: root (OMT-15 is expressed higher in stem and roots than in other tissues); stem (OMT-17 is expressed in stems only, OMT-15 is expressed higher in stem and roots than in other tissues)
Variants: D168L (the mutation abolishes the enzyme activity of OMT-15); D194L (the mutation abolishes the enzyme activity of OMT-15); D209L (the mutation abolishes the enzyme activity of OMT-17); D234L (the mutation abolishes the enzyme activity of OMT-17); E69L (the mutation results in about 14% loss of enzyme activity in OMT-15 and 40% loss of activity in OMT-17); N195I (the mutation abolishes the enzyme activity of OMT-15); N235I (the mutation abolishes the enzyme activity of OMT-17)
Molecular weight: 27800 Da (OMT-15, calculated from amino acid sequence); 30600 Da (recombinant OMT-17, SDS-PAGE); 31100 Da (recombinant OMT-15, SDS-PAGE); 32000 Da (OMT-17, calculated from amino acid sequence)
Cloning: OMT-15 and OMT-17 are expressed in Escherichia coli BL21(DE3) cells as glutathione S-transferase fusion proteins
Purification: glutathione Sepharose 4 column chromatography
Names used: O-methyltransferase; OMT-15; OMT-17

Zhou, J.-M.; Fukushi, Y.; Wollenweber, E.; Ibrahim, R.K. Characterization of two O-methyltransferase-like genes in barley and maize (2008), Pharm. Biol., 46, 26-34.
Organisms: Hordeum vulgare, Zea mays
Substrates and products: S-adenosyl-L-methionine + 5,7,3',4'-tetrahydroxyflavone -> S-adenosyl-L-homocysteine + 3'-O-methylluteolin (i.e. luteolin, the enzyme also catalyzes the methylation of tricetin and the methylation of quercetin, prefers tricetin over luteolin) [Hordeum vulgare]; S-adenosyl-L-methionine + 5,7,3',4'-tetrahydroxyflavone -> S-adenosyl-L-homocysteine + 3'-O-methylluteolin (i.e. lutepolin, the enzyme also catalyzes the methylation of tricetin and the methylation of 5-hydroxyferulic acid and quercetin, prefers tricetin over luteolin) [Zea mays]
Metals and ions: requires no Mg2+ [Hordeum vulgare, Zea mays]
KM: 0.00618 mM for 5,7,3',4'-tetrahydroxyflavone (30°C) [Hordeum vulgare]; 0.0159 mM for 5,7,3',4'-tetrahydroxyflavone (30°C) [Zea mays]
Subunits: x * 38700, calculated from sequence [Hordeum vulgare]; x * 39600, calculated from sequence [Zea mays]
Molecular weight: 38700 Da (x * 38700, calculated from sequence) [Hordeum vulgare]; 39600 Da (x * 39600, calculated from sequence) [Zea mays]
pH optimum: 7.5 [Hordeum vulgare, Zea mays]
Temperature optimum: 30 °C (assay at) [Hordeum vulgare, Zea mays]
pI: 5.48 (calculated from sequence) [Zea mays]; 5.64 (calculated from sequence) [Hordeum vulgare]
Storage: 4°C, stable when stored in buffer containing 10% (v/v) glycerol for 3-4 weeks [Zea mays]; 4°C, stable when stored in buffer containing 10% (v/v) glycerol for 34 weeks [Hordeum vulgare]
Cloning: expression in Escherichia coli [Hordeum vulgare, Zea mays]
Names used: HvOMT1 [Hordeum vulgare]; ZmOMT1 [Zea mays]

Byeon, Y.; Lee, H.Y.; Lee, K.; Back, K. Caffeic acid O-methyltransferase is involved in the synthesis of melatonin by methylating N-acetylserotonin in Arabidopsis (2014), J. Pineal Res., 57, 219-227.
Organisms: Arabidopsis thaliana
Protein: OMT1 (Q9FK25)
Substrates and products: enzyme additionally shows N-acetylserotonin methyltransferase activity, reaction of EC 2.1.1.4, and caffeic acid methyltransferase activity, reaction of EC 2.1.1.68. The catalytic efficiency for N-acetylserotonin methyltransferase activity is 709fold lower than for caffeic acid methyltransferase. In vitro, N-acetylserotonin methyltransferase activity is dramatically decreased by the addition of caffeic acid in a dose-dependent manner, but the activity of caffeic acid methyltransferase is not altered by N-acetylserotonin
Function: physiological function (an Arabidopsis thaliana knockout mutant exhibits less production of melatonin than the wild type when leaves are infiltrated with 1 mM N-acetylserotonin)
Names used: OMT1

Itoh, N.; Iwata, C.; Toda, H. Molecular cloning and characterization of a flavonoid-O-methyltransferase with broad substrate specificity and regioselectivity from Citrus depressa (2016), BMC Plant Biol., 16, 180 .
Organisms: Citrus depressa
Protein: A0A125T1T5
Substrates and products: 4 S-adenosyl-L-methionine + quercetin -> 4 S-adenosyl-L-homocysteine + 3,3',5,7-tetra-O-methyl-quercetin; enzyme shows methylation activity for the 3-, 5-, 6-, and 7-hydroxyl groups of flavones. The highest activity is observed for 3-hydroxyflavone (flavonol), followed by 7-hydroxyflavone with a relative activity of 15.6% of that of 3-hydroxyflavone and 5-hydroxyflavone with that of 13.5%. Very weak activity is observed for 6-hydroxyflavone and no activity for 3'- or 4'-hydroxyflavone and 7-methoxy-8-hydroxyflavone. FOMT5 does not exhibit a sequential methylation order for 3-, 5-, and 7-hydroxyl groups of quercetin. No detection of polymethylated products from naringenin, (-)-epicatechin, and equol, and cyanidin is not a substrate; S-adenosyl-L-methionine + (-)-epicatechin -> S-adenosyl-L-homocysteine + ?; S-adenosyl-L-methionine + (2S)-naringenin -> S-adenosyl-L-homocysteine + ?; S-adenosyl-L-methionine + equol -> S-adenosyl-L-homocysteine + ?
Localisation: soluble
Source tissue: fruit
Subunits: x * 42000, SDS-PAGE, recombinant protein including His-tag
Molecular weight: 88000 Da (gel filtration)
pH optimum: 7
Temperature optimum: 45 °C
pI: 5.8 (calculated from sequence)
Cloning: expression in Escherichia coli
Names used: FOMT5

Wu, X.; Yuwen, M.; Pu, Z.; Zhao, Z.; Yu, H.; Zha, J. Engineering of flavonoid 3-O-methyltransferase for improved biosynthesis of chrysoeriol in Escherichia coli (2023), Appl. Microbiol. Biotechnol., 107, 1663-1672.
Organisms: Oryza sativa Japonica Group
Protein: COMT (Q6ZD89)
Substrates and products: S-adenosyl-L-methionine + luteolin -> S-adenosyl-L-homocysteine + chrysoeriol
KM: 0.00358 mM for S-adenosyl-L-methionine (mutant W284A, pH 8, 37°C); 0.00413 mM for luteolin (mutant W284A, pH 8, 37°C); 0.02077 mM for luteolin (mutant L34Q, pH 8, 37°C); 0.02136 mM for S-adenosyl-L-methionine (mutant L34Q, pH 8, 37°C); 0.0277 mM for luteolin (wild-type, pH 8, 37°C); 0.03541 mM for S-adenosyl-L-methionine (wild-type, pH 8, 37°C)
kcat: 0.07 s-1 for luteolin (mutant W284A, pH 8, 37°C); 0.07 s-1 for S-adenosyl-L-methionine (mutant W284A, pH 8, 37°C); 0.25 s-1 for S-adenosyl-L-methionine (mutant L34Q, pH 8, 37°C); 0.27 s-1 for luteolin (mutant L34Q, pH 8, 37°C); 0.41 s-1 for S-adenosyl-L-methionine (wild-type, pH 8, 37°C); 0.51 s-1 for luteolin (wild-type, pH 8, 37°C)
kcat/KM: 11.44 mM-1 s-1 for S-adenosyl-L-methionine (wild-type, pH 8, 37°C); 11.68 mM-1 s-1 for S-adenosyl-L-methionine (mutant L34Q, pH 8, 37°C); 13.03 mM-1 s-1 for luteolin (mutant L34Q, pH 8, 37°C); 17.84 mM-1 s-1 for luteolin (mutant W284A, pH 8, 37°C); 18.58 mM-1 s-1 for luteolin (wild-type, pH 8, 37°C); 19.22 mM-1 s-1 for S-adenosyl-L-methionine (mutant W284A, pH 8, 37°C)
Variants: A372C (complete loss of activity); A372K (complete loss of activity); A372L (complete loss of activity); A372Q (complete loss of activity); C316F (complete loss of activity); G330R (complete loss of activity); L34P (complete loss of activity); L34Q (mutant shows improved production of chrysoeriol from luteolin due to a higher enzyme expression level); N373C (complete loss of activity); N373D (complete loss of activity); N373K (complete loss of activity); N373T (complete loss of activity); N373W (complete loss of activity); W284A (mutant shows improved production of chrysoeriol from luteolin due to higher efficiency in substrate binding and catalysis); W284P (complete loss of activity)
Names used: COMT; ROMT-9

Zhao, D.; Yao, Z.; Zhang, J.; Zhang, R.; Mou, Z.; Zhang, X.; Li, Z.; Feng, X.; Chen, S.; Reiter, R.J. Melatonin synthesis genes N-acetylserotonin methyltransferases evolved into caffeic acid O-methyltransferases and both assisted in plant terrestrialization (2021), J. Pineal Res., 71, e12737.
Organisms: Arabidopsis thaliana
Protein: OMT1 (Q9FK25) (cf. EC 2.1.1.68, Ec 2.1.1.4)
Function: evolution (caffeic acid O-methyltransferase likely evolved from N-acetylserotonin methyltransferase by gene duplication and subsequent divergence. Caffeic acid O-methyltransferase gained a significantly higher N-acetylserotonin methyltransferase activity to produce greater amounts of melatonin for immobile plants to acclimate to the land environments. The caffeic acid O-methyltransferase genes possess more conserved substrate-binding sites at the amino acid level and more open protein conformation compared to N-acetylserotonin methyltransferase genes)
Names used: At5g54160

Huangfu, L.; Chen, R.; Lu, Y.; Zhang, E.; Miao, J.; Zuo, Z.; Zhao, Y.; Zhu, M.; Zhang, Z.; Li, P.; Xu, Y.; Yao, Y.; Liang, G.; Xu, C.; Zhou, Y.; Yang, Z. OsCOMT, encoding a caffeic acid O-methyltransferase in melatonin biosynthesis, increases rice grain yield through dual regulation of leaf senescence and vascular development (2022), Plant Biotechnol. J., 20, 1122-1139.
Organisms: Oryza sativa Japonica Group
Protein: COMT (Q6ZD89) (cf. EC 2.1.1.4, 2.1.1.68)
Function: physiological function (COMT is involved in melatonin biosynthesis and significantly delays leaf senescence at the grain filling stage by inhibiting degradation of chlorophyll and chloroplast. Number and size of vascular bundles in the culms and leaves are significantly increased in COMT-overexpressing plants. COMT is a positive regulator of grain yield, and overexpression of COMT increases grain yield per plant even in a high-yield variety background)